ADP-dependent glucokinase (gene ADPGK, UniProt Q9BRR6, HMDBP00369, locus 15q24.1); also called ADP-GK, ADPGK, RbBP-35

Organism: Homo sapiens
EC: 2.7.1.147
Location: Secreted (Potential)
General function: Involved in phosphotransferase activity, alcohol group as acceptor
Specific function: Catalyzes the phosphorylation of D-glucose to D-glucose 6-phosphate using ADP as the phosphate donor. GDP and CDP can replace ADP, but with reduced efficiency (By similarity).
Domains: ADP_PFK_GK (PF04587)

Reactions:
reaction R05804 (experimental data)
reaction R09085 (experimental data)
reaction R09086 (experimental data)

Associated metabolites:
Magnesium; Adenosine monophosphate; D-Glucose; ADP; Glucose 6-phosphate; alpha-D-Glucose; beta-D-Glucose 6-phosphate

Pathways:
glycolysis; Glycolysis / Gluconeogenesis (map00010)

Gene Ontology:
Biological process: glycolysis
Cellular component: extracellular region
Function: catalytic activity; transferase activity; transferase activity, transferring phosphorus-containing groups; phosphotransferase activity, alcohol group as acceptor
Molecular function: metal ion binding; ADP-specific glucokinase activity
Process: primary metabolic process; carbohydrate metabolic process; metabolic process

References:
PMID 14702039, PMID 15489334, PMID 11230166, PMID 16303743